inosine (Homo sapiens): relations recorded in Recon X
Pathway Commons derived these pairs by rule from the database's reactions. Any PMIDs belong to those reactions, and may not test the pair.

inosine is produced from IMP(2-) [PMID 1383219, 1637327, 2129526, 2157703, 2159925, 2344353 and 12 more]; adenosine [PMID 3182793, 12381379, 15016824, 15926889, 20147294]; alpha-D-ribose 1-phosphate(2-) [PMID 2104852, 3029074, 6087295, 6771276, 9305963, 14706628]; hypoxanthine [PMID 2104852, 3029074, 6087295, 6771276, 9305963, 14706628].
inosine is used to produce IMP(2-); alpha-D-ribose 1-phosphate(2-) [PMID 2104852, 3029074, 6087295, 6771276, 9305963, 14706628]; hypoxanthine [PMID 2104852, 3029074, 6087295, 6771276, 9305963, 14706628].
inosine reacts with hydrogenphosphate [PMID 1384322, 2104852, 3029074, 6087295, 6771276, 9305963 and 1 more].